Benzoate degradation in Escherichia coli IHE3034
Subsystem of iECOK1_1307, a genome-scale metabolic model of Escherichia coli IHE3034. It holds 1 reaction and 1 gene.

- CoA + 3-Oxoadipyl-CoA → Acetyl-CoA + Succinyl-CoA in the cytosol. 3-oxoadipyl-CoA thiolase (EC 2.3.1.16, 2.3.1.174), encoded by ECOK1_3248.